# polyene glycosyltransferase
KEGG ortholog K16388
Symbol: amphDI, nysDI, fscMI, pimK

## Pathways
  Type I polyketide structures (map01052)
